# NrdR regulon

Organism: Lactococcus lactis subsp. cremoris SK11
Source: RegPrecise 3
Regulator type: Transcription factor
Regulation mode: repressor
Size: 6 genes in 2 operons
Method: comparative genomics reconstruction; positions are relative to the first gene's start codon

Regulated operons:
Operon ndrH-ndrI-nrdE-nrdF
  Sites: GCACAATATATTGTGT at -174 (score 5.7); ACACTATATCTAGTAT at -133 (score 5.1)
  ndrH (LACR_1063): Glutaredoxin-like protein NrdH
  ndrI (LACR_1062): Ribonucleotide reduction protein NrdI
  nrdE (LACR_1061): Ribonucleotide reductase of class Ib (aerobic), alpha subunit (EC 1.17.4.1)
  nrdF (LACR_1060): Ribonucleotide reductase of class Ib (aerobic), beta subunit (EC 1.17.4.1)
Operon nrdD-nrdG
  Sites: ACACAAGATATTGTGT at -99 (score 5.9); ATTCTATATATTGTGT at -68 (score 5.2)
  nrdD (LACR_0277): Ribonucleotide reductase of class III (anaerobic), large subunit (EC 1.17.4.2)
  nrdG (LACR_0278): Ribonucleotide reductase of class III (anaerobic), activating protein (EC 1.97.1.4)

Biological process: Deoxyribonucleotide biosynthesis
Effector: Deoxyribonucleotides
Regulator family: NrdR
Regulator locus tag: LACR_0794
Regulog: NrdR - Streptococcaceae
